Nogales2020 - Genome-scale metabolic network of Pseudomonas putida (iJN1462) (BioModels BIOMD0000001093): Lysine degradation
Organism: Pseudomonas putida
15 reactions and 18 genes.
The model assigns no subsystems; reactions are grouped by the KEGG pathway of their KEGG reaction, so a group may be only a fragment of its pathway.

- 6-Amino-2-oxohexanoate <-> Delta1-Piperideine-2-carboxylate + H2O in the cytosol. PPD2CSPp spontaneous cyclization reaction, encoded by PP_s0001. Rhea 31070, 31069; KEGG R04175; MetaNetX MNXR95853.
- Delta1-Piperideine-2-carboxylate + H+ + Nicotinamide adenine dinucleotide phosphate - reduced -> L-pipecolic acid; piperidine-2-carboxylic acid + Nicotinamide adenine dinucleotide phosphate in the cytosol. L PipecolateNADP 2 oxidoreductase (EC 1.5.1.1, 1.5.1.25, 1.5.1.21), encoded by dpkA [PP_3591]. Rhea 12525, 12526; KEGG R02203; MetaNetX MNXR94711.
- L-pipecolic acid; piperidine-2-carboxylic acid + O2 -> Hydrogen peroxide + H+ + 2,3,4,5-Tetrahydropyridine-2-carboxylate in the cytosol. L Pipecolateoxygen 1 6 oxidoreductase (EC 1.5.3.7), encoded by amaA [PP_5257]. Rhea 11992, 11994; KEGG R02204; MetaNetX MNXR107370.
- (S)-3-Hydroxybutanoyl-CoA + Nicotinamide adenine dinucleotide -> Acetoacetyl-CoA + H+ + Nicotinamide adenine dinucleotide - reduced in the cytosol. 3-hydroxyacyl-CoA dehydrogenase (acetoacetyl-CoA) (EC 1.1.1.35), encoded by fadB [PP_2136] or fadBA [PP_2214] or hbd [PP_3755]. Rhea 30801, 30802; KEGG R01975; MetaNetX MNXR100541.
- Acetoacetyl-CoA + Coenzyme A -> 2 Acetyl-CoA in the cytosol. 3-ketoacyl-CoA thiolase (EC 2.3.1.9), encoded by pcaF-II [PP_2137] or PP_2215. Rhea 21038, 21037; KEGG R00238; MetaNetX MNXR95194.
- 2 Acetyl-CoA <-> Acetoacetyl-CoA + Coenzyme A in the cytosol. Acetyl-CoA C-acetyltransferase (EC 2.3.1.9), encoded by fadA [PP_2051] or yqeF [PP_4636] or bktB [PP_3754]. Rhea 21038, 21037; KEGG R00238; MetaNetX MNXR95194.
- H+ + L-Lysine -> 1,5-Diaminopentane + CO2 in the cytosol. Lysine decarboxylase (EC 4.1.1.18), encoded by ldcC [PP_4140]. Rhea 22353, 22354; KEGG R00462; MetaNetX MNXR101256.
- L-Lysine + O2 -> 5-Aminopentanamide + CO2 + H2O + H+ in the cytosol. Lysine oxygenase (EC 1.13.12.2), encoded by davB [PP_0383]. Rhea 14603, 14601; KEGG R00449; MetaNetX MNXR101258.
- L-Lysine <-> D-Lysine in the cytosol. Lysine racemase (EC 5.1.1.5, 5.1.1.9), encoded by alr [PP_3722]. Rhea 22864, 22867; KEGG R00460; MetaNetX MNXR101263.
- L 2 Aminoadipate 6 semialdehyde + H2O + Nicotinamide adenine dinucleotide -> L 2 Aminoadipate + 2 H+ + Nicotinamide adenine dinucleotide - reduced in the cytosol. L-aminoadipate-semialdehyde dehydrogenase (NADH) (EC 1.2.1.31), encoded by amaB [PP_5258]. Rhea 12309, 12308; KEGG R03102; MetaNetX MNXR95158.
- 2 Oxoadipate + L-Glutamate <-> L 2 Aminoadipate + 2-Oxoglutarate in the cytosol. 2 aminoadipate transaminase (EC 2.6.1.39), no gene assigned. Rhea 12604, 12601; KEGG R01939; MetaNetX MNXR95160.
- 5-Aminopentanoate + 2-Oxoglutarate <-> L-Glutamate + 5-Oxopentanoate in the cytosol. 5-aminopentanoate:2-oxoglutarate aminotransferase (EC 2.6.1.48), encoded by gabT [PP_0214]. Rhea 10215, 10214; KEGG R02274; MetaNetX MNXR95904.
- H2O + Nicotinamide adenine dinucleotide + 5-Oxopentanoate <-> Glutarate + 2 H+ + Nicotinamide adenine dinucleotide - reduced in the cytosol. Glutarate-semialdehyde:NAD+ oxidoreductase (EC 1.2.1.20), encoded by gabD-I [PP_0213]. Rhea 12065, 12064; KEGG R02401; MetaNetX MNXR102248.
- ATP + Coenzyme A + Glutarate -> ADP + Glutaryl-CoA mitochondria + Phosphate in the cytosol. Glutaryl-CoA synthetase (EC 6.2.1.6), no gene assigned. Rhea 14172, 14169; KEGG R02402; MetaNetX MNXR100212.
- (S)-3-Hydroxybutanoyl-CoA <-> Crotonoyl-CoA + H2O in the cytosol. 3-hydroxyacyl-CoA dehydratase (3-hydroxybutanoyl-CoA) (EC 4.2.1.150, 4.2.1.17, 4.2.1.55), encoded by PP_2217 or fadB [PP_2136]. Rhea 26559, 26558; KEGG R03026; MetaNetX MNXR97883.